Organism: Homo sapiens
Source: CollecTRI2
Regulator class: DNA-binding transcription factor
Content: signed links from curated resources and from text mining of abstracts (ExTRI2); counts in brackets are statements of an increase or a decrease

Activated targets (20):
- AKT1 (AKT serine/threonine kinase 1): ExTRI2 (2 up, 1 down); PMID 34691255, 35672774
- BAX (BCL2 associated X, apoptosis regulator): ExTRI2; PMID 12725910
- CD274 (CD274 molecule): ExTRI2 (2 up, 0 down); PMID 36568940
- ERAS (ES cell expressed Ras): ExTRI2; PMID 19366700
- FASN (fatty acid synthase): ExTRI2 (4 up, 0 down); PMID 22653145, 20508725
- FOXQ1 (forkhead box Q1): ExTRI2 (6 up, 0 down); PMID 24200849, 32412910
- HOXA9 (homeobox A9): ExTRI2 (2 up, 0 down); PMID 28713930
- IRF3 (interferon regulatory factor 3): ExTRI2; PMID 31235549
- LBR (lamin B receptor): ExTRI2; PMID 24288534
- LDHA (lactate dehydrogenase A): ExTRI2; PMID 36150745
- LINC00963 (long independently transcribed non-coding RNA 963): ExTRI2; PMID 30180950
- MATN3 (matrilin 3): ExTRI2; PMID 23922682
- MATN4 (matrilin 4): ExTRI2; PMID 23922682
- MTOR (mechanistic target of rapamycin kinase): ExTRI2 (2 up, 0 down); PMID 34691255, 35672774
- PDK3 (pyruvate dehydrogenase kinase 3): ExTRI2; PMID 29163184
- POU5F1 (POU class 5 homeobox 1): ExTRI2; PMID 26832399
- ROCK1 (Rho associated coiled-coil containing protein kinase 1): ExTRI2; PMID 37465969
- SNCA (synuclein alpha): ExTRI2; PMID 36568940
- TBK1 (TANK binding kinase 1): ExTRI2; PMID 31235549
- TP53 (tumor protein p53): ExTRI2; PMID 12725910

Repressed targets (10):
- BCL2 (BCL2 apoptosis regulator): ExTRI2; PMID 12725910
- BCL6 (BCL6 transcription repressor): ExTRI2; PMID 32412910
- CDH1 (cadherin 1): ExTRI2 (1 up, 1 down); PMID 28781078, 30373858
- FOXP3 (forkhead box P3): ExTRI2; PMID 35767626
- GADD45G (growth arrest and DNA damage inducible gamma): ExTRI2; PMID 19305429
- GADD45GIP1 (GADD45G interacting protein 1): ExTRI2 (0 up, 9 down); PMID 17804717, 28599472, 19305429, 23252869, 31490008
- IFNB1 (interferon beta 1): ExTRI2 (1 up, 2 down); PMID 31235549, 29435019
- SOX2 (SRY-box transcription factor 2): ExTRI2; PMID 26832399
- TCF3 (transcription factor 3): ExTRI2; PMID 26832399
- ZEB1 (zinc finger E-box binding homeobox 1): ExTRI2; PMID 28781078

Targets with no sign in the literature, given a positive sign by the database's default rules (8):
- CDKN1A (cyclin dependent kinase inhibitor 1A): ExTRI2; PMID 22665267
- FOXP4 (forkhead box P4): ExTRI2; PMID 35034547
- GADD45A (growth arrest and DNA damage inducible alpha): ExTRI2; PMID 31490008
- HMGB1 (high mobility group box 1): ExTRI2; PMID 22024751
- IRF4 (interferon regulatory factor 4): ExTRI2; PMID 36016335
- MYC (MYC proto-oncogene, bHLH transcription factor): ExTRI2; PMID 28548937
- PINK1 (PTEN induced kinase 1): ExTRI2; PMID 35067807
- SYNGAP1 (synaptic Ras GTPase activating protein 1): ExTRI2; PMID 37533751

Regulator: NACC1 (nucleus accumbens associated 1)
